pathway: Penicillin and cephalosporin biosynthesis

ModelSEED model template for mycobacteria. Each reaction is followed by the functional roles that bring it into a model.

H2O + Cephalosporin C <=> Acetate + H+ + Deacetylcephalosporin C (rxn02196; conditional)
Carbamoylphosphate + Deacetylcephalosporin C <=> Phosphate + O-Carbamoyl-deacetylcephalosporin C (rxn03545; conditional)
O2 + 2-Oxoglutarate + O-Carbamoyl-deacetylcephalosporin C <=> CO2 + Succinate + 7a-Hydroxy-o-carbamoyl-deacetylcephalosporin C (rxn03614; gapfilling)
S-Adenosyl-L-methionine + 7a-Hydroxy-o-carbamoyl-deacetylcephalosporin C <=> S-Adenosyl-homocysteine + H+ + Cephamycin C (rxn03615; gapfilling)
2-Oxoglutarate + Cephalosporin C <=> D-Glutamate + 7-(5-Carboxyl-5-oxopentanyl)aminocephalosporinate (rxn02197; conditional)
H2O2 + 7-(5-Carboxyl-5-oxopentanyl)aminocephalosporinate <=> H2O + CO2 + 7-Glutarylaminocephalosporanate (rxn05111; gapfilling)
H2O + 7-Glutarylaminocephalosporanate <=> H+ + Glutarate + 7-ACA (rxn05112; conditional)
CoA + Cephalosporin C <=> Acetyl-CoA + Deacetylcephalosporin C (rxn02198; conditional)
H2O + 3 ATP + L-Cysteine + L-Valine + L-2-Aminoadipate <=> 3 PPi + 3 AMP + 3 H+ + ACV (rxn03326; conditional)
CO2 + Succinate + Deacetylcephalosporin C <=> O2 + 2-Oxoglutarate + DAOC (rxn03544; conditional)
H2O + O2 + Cephalosporin C <=> NH3 + H2O2 + 7-(5-Carboxyl-5-oxopentanyl)aminocephalosporinate (rxn05110; conditional)
H2O + Penam <=> Carboxylic acid + 6-Aminopenicillanate (rxn06112; conditional)
H2O + Penam <=> H+ + Penicilloic acid (rxn07099; conditional)
  requires: beta-lactamase (EC 3.5.2.6)